alpha-ethylglutamic acid
Rattus norvegicus, Comparative Toxicogenomics Database, MeSH C017302

Effects on cell and tissue processes:
- alpha-ethylglutamic acid results in increased evoked excitatory postsynaptic potential, in CA1 Region, Hippocampal, Pyramidal Cells (PMID 34536444)
